Pathway figure: Canonical and the non-canonical Wnt signaling pathways
Paper: Emerging Roles of Wnt Ligands in Human Colorectal Cancer. Xiaobo Nie, et al. Front Oncol. 2020;10:1341. PMC7456893, F1
Automatic matches of the figure's words to Homo sapiens gene names (unchecked): WNT2B, WNT3, WNT2, WNT1, WNT5A, WNT3A, WNT4, WNT6, WNT10A, WNT9A, WNT10B, WNT7A, WNT5B, WNT11, CTNNB1, APC, GSK3B, RHOA, BCL9, ATF2, CD44, MT-CO2

Caption: The canonical and the non-canonical Wnt signaling pathways. (A) In canonical Wnt signaling, β-catenin is phosphorylated by GSK-3β and CK1α in the absence of Wnts, followed by ubiquitination by β-TrCP and targeting for proteasomal degradation, without nuclear β-catenin; a repressive complex containing TCF/LEF and Groucho/TLE subsequently recruits HDACs to inhibit the transcriptional activation of β-catenin target genes. Conversely, the activation of canonical Wnt signaling is initiated from the binding of Wnts to Fzd and co-receptor LDL receptor-related protein (LRP5 or LRP6); then, the DVL is phosphorylated by GSK-3β and CK1α and begins to form a polymer that can inactivate the destruction complex through recruiting AXIN and GSK3β. Thereby, the accumulated β-catenin in the cytoplasm localizes to the nucleus and forms complexes with co-regulators of transcription factors such as TCF/LEF by removing Groucho/TLE complexes and recruiting transcriptional co-activators, including CBP/p300, BRG1, BCL9, and Pygopus. Next, downstream genes including cyclin D, MMPs, c-Myc, COX2, CD44, etc., are activated and give rise to the changes of the series of cellular activities, such as excessive cell proliferation, motility, and polarity. (B) The β-catenin-independent non-canonical Wnt signaling is initiated by binding certain Wnts and could regulate cellular polarity and migration-related signaling pathways. In the Wnt/PCP pathway, Wnts bind to the ROR1/2-Fzd complex to activate DVL, DVL binds to small Rho GTPases such as RAC1 and RhoA, RhoA and RAC1 together trigger JNK, and RhoA activates ROCK alone. This leads to the asymmetric cytoskeletal organization and/or coordination of cellular polarization via activating the transcription factors, such as c-JUN and ATF2. The Wnt/Ca2+signaling triggers PLC activity and subsequently induces calcium influx; then, elevated Ca2+ activates several calcium-dependent signaling pathways, such as PKC and Ca2+/CAMKII, which finally leads to the accumulation of transcription factor NFAT in the nucleus. ATF2, activating transcription factor 2; BCL9, B-cell CLL/lymphoma 9; BRG1, brahma-related gene 1; β-TRCP, β-transducin repeat-containing protein; CAMKII, calmodulin-dependent protein kinase II; CK1α, casein kinase 1; COX2, cytochrome c oxidase subunit 2; DVL, disheveled; GSK-3β, glycogen synthase kinase; HDACs, histone deacetylases; JNK, JUN N-terminal kinase; LEF, lymphoid enhancer-binding factor; MMPs, matrix metalloproteinases; NFAT, nuclear factor of activated T cells; PCP, planar cell polarity; PKC, protein kinase C; PLC, phospholipase C; ROCK, rho kinase; ROR1/2, receptor tyrosine kinase-like orphan receptor 1/2; TCF, T-cell factor; TLE, transducin-like enhancer protein.
